perillyl aldehyde biosynthesis (MetaCyc pathway; reactions matched in BKMS-react)

1. geranyl diphosphate = (S)-limonene + diphosphate
   enzyme: 7-epi-sesquithujene synthase (EC 4.2.3.101); sesquithujene synthase (EC 4.2.3.102); 2-methylisoborneol synthase (EC 4.2.3.118); myrcene synthase (EC 4.2.3.15) [Arabidopsis thaliana TPS24, TPS10]; (4S)-limonene synthase (EC 4.2.3.16); no enzyme assigned
   note: (-)-(4S)-limonene synthase; natural substrates
   ids: KEGG R02013; MetaCyc 4.2.3.16-RXN; SABIO-RK 15979,2050; BRENDA BR22831,BS398891
2. (4S)-limonene + dioxygen + reduced [NADPH-hemoprotein reductase] = (S)-perillyl alcohol + oxidized [NADPH-hemoprotein reductase] + H2O
   enzyme: (S)-limonene 7-monooxygenase (EC 1.14.14.52) [Homo sapiens CYP2C9, CYP2C19]
   note: natural substrates, generic, protein
   ids: MetaCyc --LIMONENE-7-MONOOXYGENASE-RXN
3. (S)-perillyl alcohol + dioxygen + reduced [NADPH-hemoprotein reductase] = (4S)-perillyl aldehyde + H2O + oxidized [NADPH-hemoprotein reductase]
   enzyme: (S)-limonene 7-monooxygenase (EC 1.14.14.52) [Homo sapiens CYP2C9, CYP2C19]
   note: natural substrates, generic, protein
   ids: MetaCyc RXN-18735
Gene names in square brackets are Swiss-Prot proteins with that EC number.